One subsystem of Rienksma2014 - Genome-scale constraint-based metabolic model of M.tuberculosis (BioModels MODEL1411110000), a genome-scale metabolic model of Mycobacterium tuberculosis: 13 reactions and 39 genes.

- H+ + Water + Phosphatidylcholine → 1,2-Diacyl-sn-glycerol + Choline phosphate in the cytoplasm. R01312 (EC 3.1.4.3), encoded by Rv0217c or Rv0220 or Rv0646c or Rv1076 or Rv1104 or Rv1105 or Rv1399c or Rv1400c or Rv1426c or Rv1497 or Rv1755c or Rv1900c or Rv1923 or Rv2045c or Rv2284 or Rv2349c or Rv2350c or Rv2351c or Rv2385 or Rv2463 or Rv2485c or Rv2970c or Rv3084 or Rv3176c or Rv3203 or Rv3487c or Rv3775.
- ATP + Choline ⇌ ADP + Choline phosphate in the cytoplasm. R01021 (EC 2.7.1.32), encoded by Rv3817.
- Water + sn-glycero-3-Phospoethanolamine ⇌ sn-Glycerol 3-phosphate + Ethanolamine in the cytoplasm. R01470 (EC 3.1.4.46), encoded by Rv3842c or Rv0317c.
- L-Serine + Phosphatidylethanolamine ⇌ Phosphatidylserine + Ethanolamine in the cytoplasm. R07376 (EC 2.7.8.29), no gene assigned.
- Phosphatidylserine → CO2 + Phosphatidylethanolamine in the cytoplasm. R02055 (EC 4.1.1.65), encoded by Rv0437c.
- sn-Glycerol 3-phosphate + CDP-diacylglycerol ⇌ CMP + Phosphatidylglycerophosphate in the cytoplasm. PGSA3 (EC 2.7.8.5), encoded by Rv2746c.
- Water + Phosphatidylglycerophosphate → Orthophosphate + Phosphatidylglycerol in the cytoplasm. PG (EC 3.1.3.27), no gene assigned.
- 2 Phosphatidylglycerol → Glycerol + Cardiolipin in the cytoplasm. R02030 (EC 2.7.8.5), encoded by Rv1822.
- H+ + NADH + Glycerone phosphate ⇌ NAD+ + sn-Glycerol 3-phosphate in the cytoplasm. R00842 (EC 1.1.1.94), encoded by Rv2982c or Rv0564c.
- Water + sn-Glycerol 3-phosphate → Orthophosphate + Glycerol in the cytoplasm. R00841 (EC 3.1.3.21), encoded by Rv1692.
- 2 ADP + CTP + Phosphatidate ⇌ 2 ATP + Water + CDP-diacylglycerol in the cytoplasm. CDSA (EC 2.7.7.41), encoded by Rv2881c.
- Water + CDP-diacylglycerol ⇌ CMP + Phosphatidate in the cytoplasm. CDH (EC 3.6.1.26), encoded by Rv2289.
- 2 H+ + Propanoyl-CoA + 2 NADH + Phosphatidate → Orthophosphate + Coenzyme A + 2 NAD+ + 1,2-Diacyl-sn-glycerol in the cytoplasm. R02239 (EC 3.1.3.4, 3.1.3.81), encoded by Rv2252.

Subsystem: Glycerophospholipid metabolism